Organism: Bacillus anthracis

Sub-pathway: CTP from cytidine
Step 1 of 3: Uridine kinase, gene udk (BA_4608), UniProt Q81LK8, EC 2.7.1.48
  uridine + ATP = UMP + ADP + H(+) [RHEA:16825]
  cytidine + ATP = CMP + ADP + H(+) [RHEA:24674]
  Location: Cytoplasm
  Evidence for the pathway: by sequence model

Pathway: CTP biosynthesis via salvage pathway (pyrimidine metabolism) in Bacillus anthracis.
